One subsystem of Human-GEM, a genome-scale metabolic model of Homo sapiens: 22 reactions and 8 genes.

1. acetyl-CoA C-acyltransferase (3-oxo-10(R)-hydroxy-octadeca-(6E,8E,12Z)-trienoate), EC 2.3.1.16, 1.1.1.211
   3-oxo-10(R)-hydroxy-octadeca-(6E,8E,12Z)-trienoate + CoA => 8(R)-hydroxy-hexadeca-(4E,6E,10Z)-trienoate + acetyl-CoA  (mitochondria)
   Genes: HADHA and HADHB
   Evidence: PMID 11356170

2. acyl-CoA oxidase (8(R)-hydroxy-hexadeca-(4E,6E,10Z)-trienoate), EC 1.3.3.6
   8(R)-hydroxy-hexadeca-(4E,6E,10Z)-trienoate + O2 => 8(R)-hydroxy-hexadeca-(2E,4E,6E,10Z)-tetraenoate + H2O2  (mitochondria)
   Genes: ACOX3 or ACOX1
   Evidence: PMID 11356170

3. 2,4-dienoyl-CoA reductase (8(R)-hydroxy-hexadeca-(2E,4E,6E,10Z)-tetraenoate), EC 1.3.1.34
   8(R)-hydroxy-hexadeca-(2E,4E,6E,10Z)-tetraenoate + H+ + NADPH => 8(R)-hydroxy-hexadeca-(2E,6E,10Z)-trienoate + NADP+  (mitochondria)
   Genes: DECR1
   Evidence: PMID 11356170

4. hydroxyacyl-CoA dehydrogenase trifunctional multienzyme complex (8(R)-hydroxy-hexadeca-(2E,6E,10Z)-trienoate), EC 4.2.1.17
   8(R)-hydroxy-hexadeca-(2E,6E,10Z)-trienoate + H2O => 3(S),8(R)-dihydroxy-(6E,10Z)-hexadecadienoate  (mitochondria)
   Genes: HADHA
   Evidence: PMID 11356170

5. 3-hydroxyacyl-CoA dehydrogenase (3(S),8(R)-dihydroxy-(6E,10Z)-hexadecadienoate), EC 1.1.1.35, 1.1.1.211
   3(S),8(R)-dihydroxy-(6E,10Z)-hexadecadienoate + NAD+ => 3-oxo-8(R)-hydroxy-hexadeca-(6E,10Z)-dienoate + H+ + NADH  (mitochondria)
   Genes: (HADHA and HADHB) or HADH or HSD17B10
   Evidence: PMID 11356170

6. acetyl-CoA C-acyltransferase (3-oxo-8(R)-hydroxy-hexadeca-(6E,10Z)-dienoate), EC 2.3.1.16, 1.1.1.211
   3-oxo-8(R)-hydroxy-hexadeca-(6E,10Z)-dienoate + CoA => 6(R)-hydroxy-tetradeca-(4E,8Z)-dienoate + acetyl-CoA  (mitochondria)
   Genes: HADHA and HADHB
   Evidence: PMID 11356170

7. acyl-CoA oxidase (6(R)-hydroxy-tetradeca-(4E,8Z)-dienoate), EC 1.3.3.6
   6(R)-hydroxy-tetradeca-(4E,8Z)-dienoate + O2 => 6(R)-hydroxy-tetradeca-(2E,4E,8Z)-trienoate + H2O2  (mitochondria)
   Genes: ACOX3 or ACOX1
   Evidence: PMID 11356170

8. 2,4-dienoyl-CoA reductase (6(R)-hydroxy-tetradeca-(2E,4E,8Z)-trienoate), EC 1.3.1.34
   6(R)-hydroxy-tetradeca-(2E,4E,8Z)-trienoate + H+ + NADPH <=> 6(R)-hydroxy-tetradeca-(2E,8Z)-dienoate + NADP+  (mitochondria)
   Genes: DECR1
   Evidence: PMID 11356170

9. hydroxyacyl-CoA dehydrogenase trifunctional multienzyme complex (6(R)-hydroxy-tetradeca-(2E,8Z)-dienoate), EC 4.2.1.17
   6(R)-hydroxy-tetradeca-(2E,8Z)-dienoate + H2O => 3(S),6(R)-dihydroxy-tetradec-(8Z)-enoate  (mitochondria)
   Genes: HADHA
   Evidence: PMID 11356170

10. 3-hydroxyacyl-CoA dehydrogenase (3(S),6(R)-dihydroxy-tetradec-(8Z)-enoate), EC 1.1.1.35, 1.1.1.211
   3(S),6(R)-dihydroxy-tetradec-(8Z)-enoate + NAD+ => 3-oxo-6(R)-hydroxy-tetradec-8-cis-enoate + H+ + NADH  (mitochondria)
   Genes: (HADHA and HADHB) or HADH or HSD17B10
   Evidence: PMID 11356170

11. acetyl-CoA C-acyltransferase (3-oxo-6(R)-hydroxy-tetradec-8-cis-enoate), EC 2.3.1.16, 1.1.1.211
   3-oxo-6(R)-hydroxy-tetradec-8-cis-enoate + CoA => 4(R)-hydroxy-dodec-(6Z)-enoate + acetyl-CoA  (mitochondria)
   Genes: (HADHA and HADHB) or ACAA2
   Evidence: PMID 11356170

12. acetyl-CoA C-acyltransferase (3-oxo-8(S)-hydroxy-hexadeca-(6E,10Z)-dienoate), EC 2.3.1.16, 1.1.1.211
   3-oxo-8(S)-hydroxy-hexadeca-(6E,10Z)-dienoate + CoA <=> 6(S)-hydroxy-tetradeca-(4E,8Z)-dienoate + acetyl-CoA  (mitochondria)
   Genes: HADHA and HADHB
   Evidence: PMID 11356170

13. acyl-CoA oxidase (6(S)-hydroxy-tetradeca-(4E,8Z)-dienoate), EC 1.3.3.6
   6(S)-hydroxy-tetradeca-(4E,8Z)-dienoate + O2 => 6(S)-hydroxy-tetradeca-(2E,4E,8Z)-trienoate + H2O2  (mitochondria)
   Genes: ACOX3 or ACOX1
   Evidence: PMID 11356170

14. 2,4-dienoyl-CoA reductase (6(S)-hydroxy-tetradeca-(2E,4E,8Z)-trienoate), EC 1.3.1.34
   6(S)-hydroxy-tetradeca-(2E,4E,8Z)-trienoate + H+ + NADPH <=> 6(S)-hydroxy-tetradeca-(2E,8Z)-dienoate + NADP+  (mitochondria)
   Genes: DECR1
   Evidence: PMID 11356170

15. hydroxyacyl-CoA dehydrogenase trifunctional multienzyme complex (6(S)-hydroxy-tetradeca-(2E,8Z)-dienoate), EC 4.2.1.17
   6(S)-hydroxy-tetradeca-(2E,8Z)-dienoate + H2O => 3(S),6(S)-dihydroxy-tetradec-(8Z)-enoate  (mitochondria)
   Genes: HADHA
   Evidence: PMID 11356170

16. 3-hydroxyacyl-CoA dehydrogenase (3(S),6(S)-dihydroxy-tetradec-(8Z)-enoate), EC 1.1.1.35, 1.1.1.211
   3(S),6(S)-dihydroxy-tetradec-(8Z)-enoate + NAD+ => 3-oxo-6(S)-hydroxy-tetradec-(8Z)-enoate + H+ + NADH  (mitochondria)
   Genes: (HADHA and HADHB) or HADH or HSD17B10
   Evidence: PMID 11356170

17. acetyl-CoA C-acyltransferase (3-oxo-6(S)-hydroxy-tetradec-(8Z)-enoate), EC 2.3.1.16, 1.1.1.211
   3-oxo-6(S)-hydroxy-tetradec-(8Z)-enoate + CoA => 4(S)-hydroxy-dodec-(6Z)-enoate + acetyl-CoA  (mitochondria)
   Genes: (HADHA and HADHB) or ACAA2
   Evidence: PMID 11356170

18. acetyl-CoA C-acyltransferase (3-oxo-10(S)-hydroxy-octadeca-(6E,8E,12Z)-trienoate), EC 2.3.1.16, 1.1.1.211
   3-oxo-10(S)-hydroxy-octadeca-(6E,8E,12Z)-trienoate + CoA => 8(S)-hydroxy-hexadeca-(4E,6E,10Z)-trienoate + acetyl-CoA  (mitochondria)
   Genes: HADHA and HADHB
   Evidence: PMID 11356170

19. acyl-CoA oxidase (8(S)-hydroxy-hexadeca-(4E,6E,10Z)-trienoate), EC 1.3.3.6
   8(S)-hydroxy-hexadeca-(4E,6E,10Z)-trienoate + O2 => 8(S)-hydroxy-hexadeca-(2E,4E,6E,10Z)-tetraenoate + H2O2  (mitochondria)
   Genes: ACOX3 or ACOX1
   Evidence: PMID 11356170

20. 2,4-dienoyl-CoA reductase (8(S)-hydroxy-hexadeca-(2E,4E,6E,10Z)-tetraenoate), EC 1.3.1.34
   8(S)-hydroxy-hexadeca-(2E,4E,6E,10Z)-tetraenoate + H+ + NADPH => 8(S)-hydroxy-hexadeca-(2E,6E,10Z)-trienoate + NADP+  (mitochondria)
   Genes: DECR1
   Evidence: PMID 11356170

21. hydroxyacyl-CoA dehydrogenase trifunctional multienzyme complex (3(S),8(S)-dihydroxy-(6E,10Z)-hexadecadienoate), EC 4.2.1.17
   3(S),8(S)-dihydroxy-(6E,10Z)-hexadecadienoate <=> 8(S)-hydroxy-hexadeca-(2E,6E,10Z)-trienoate + H2O  (mitochondria)
   Genes: HADHA
   Evidence: PMID 11356170

22. 3-hydroxyacyl-CoA dehydrogenase (3(S),8(S)-dihydroxy-(6E,10Z)-hexadecadienoate), EC 1.1.1.35, 1.1.1.211
   3(S),8(S)-dihydroxy-(6E,10Z)-hexadecadienoate + NAD+ <=> 3-oxo-8(S)-hydroxy-hexadeca-(6E,10Z)-dienoate + H+ + NADH  (mitochondria)
   Genes: (HADHA and HADHB) or HADH or HSD17B10
   Evidence: PMID 11356170

Subsystem: Beta oxidation of poly-unsaturated fatty acids (mitochondrial)